Text mining of the figure suggests these Homo sapiens genes: FAS, JUN, PPARG, GSK3B, CASP3, VEGFA, EGF, NFKB1, AR, TP53, FOS
Text mining of the figure suggests these Mus musculus genes: Wap, Fas, Jun, Pparg, Gsk3b, Casp3, Vegfa, Egf, Nfkb1, Ar, Fos

Caption: PPI network of intersect targets (A), Network diagram of the core target (B).
Paper: Curcumin treats endometriosis in mice by the HIF signaling pathway. Jie Ding, et al. Am J Transl Res. 2022;14(4):2184-2198. PMC9091111, F5
Pathway figure: Curcumin treats endometriosis in mice by the HIF signaling pathway
